Text mining of the figure suggests these Homo sapiens genes: JUN, JUND, FOSL2, SMAD3, JUNB, WNT7B, WNT8A, WNT8B, SMAD4, FOSL1, FOSB, WNT7A, WNT16, WNT3, WNT5A, SMAD6, SMAD7, WNT10B, WNT9A, CTNNB1, RUNX2, WNT3A, SMAD1, FOS, TGFB2, TGFB3, WNT4, WNT2, WNT6, SMAD5, WNT5B, WNT11, WNT2B, WNT10A, WNT9B, TGFBR1, SMAD2, WNT1, SMAD9, TGFB1

Caption: Cross control between Wnt and TGF-β in part through Runx2 in osteoblasts. A model based on results from these studies proposes that, in differentiating osteoblasts, Wnt pathway induction stabilizes β-catenin and increases TCF/LEF-dependent gene expression in parallel with β-catenin-independent complex formation between TCF-4 and Runx2. Activation of either Runx2 or TCF-4 coenhances TCF and Runx2 activity and increases TβRI expression. Imposed on this, Wnt pathway induction has complex, stimulatory, and inhibitory effects on TGF-β activity. Specific downstream genes regulated by these individual or combined effects on the TCF, AP-1, or Smad nuclear factors await further studies. APA, Alkaline phosphatase activity.
Paper: Novel Links among Wnt and TGF-β Signaling and Runx2. Thomas L. McCarthy, et al. Mol Endocrinol. 2010 Mar;24(3):587-597. PMC2840811, Figure 6
Pathway figure: Cross control between Wnt and TGFB in part through Runx2 in osteoblasts
